MNXR180268: TR_met844_c_p

Reaction: (2E)-geranyl phosphate [side 1] = (2E)-geranyl phosphate [side 2]
Mass and charge balanced. Transport between compartments.

The same reaction in each source database:
- ModelSEED rxn33100 (TR_met844_c_p): (E)-geranyl phosphate [inside] = (E)-geranyl phosphate [outside]
